Relations of Homo sapiens WDR64 in Comparative Toxicogenomics Database, through Pathway Commons
This database curates links between chemicals and genes. Its gene-to-gene pairs are inferred by rule, often only because both genes are linked to the same chemical, so the cited papers may not show a direct effect.

WDR64 is affected by CGP 52608 [PMID 28238834]; Tungsten carbide [PMID 20105288]; aflatoxin B1 [PMID 27153756]; cobalt atom [PMID 20105288]; cobalt dichloride [PMID 20105288]; methotrexate [PMID 24449571].
WDR64 is in a complex with RORA.